ZNF35: pathway-derived functional interactions
Reactome functional interaction network. Organism: Homo sapiens.

- ZNF35 is acted on by [expression control] GABPA, SP2.